Regulon: ModE regulon
Organism: Laribacter hongkongensis HLHK9
Source: RegPrecise 3
Regulator type: Transcription factor
Regulation mode: repressor (activator)
Size: 5 genes in 1 operons
Method: comparative genomics reconstruction; positions are relative to the first gene's start codon
Biological process: Molybdenum homeostasis
Effector: Molybdate
Regulator family: ModE
Regulator locus tag: LHK_02456
Regulog: ModE - Various betaproteobacteria

Regulated operons:
Operon modE-modA-modX-modB-modC
  Site: CGTTATATAGTCGTGTATATTACG at -28 (score 6)
  modE (LHK_02456): Molybdate-responsive transcriptional regulator ModE
  modA (LHK_02457): Molybdate ABC transporter, substrate-binding protein
  modX (LHK_02458): Predicted molibdenum binding protein
  modB (LHK_02459): Molybdate ABC transporter, permease protein
  modC (LHK_02460): Molybdate ABC transporter, ATP-binding protein
